Automatic matches of the figure's words to Homo sapiens gene names (unchecked): STAT3, JAK2, POMC, AGRP, GHSR

Caption: In hypothalamus, leptin exerts an anorexigenic power, binding to its receptor (LepR-b) and activating a signaling pathway, which induces the activation of proopiomelanocortin (POMC) neurons and the inhibition of releasing agouti-related protein (AgRP). The same anorexigenic power is exerted by insulin when it binds to its IRS receptor. In contrast, ghrelin exerts orexigenic effects, binding to the growth hormone secretagogue receptor (GHSR) and promoting hunger, activating AgRP neurons.
Paper: Mitochondrial Dynamics and Microglia as New Targets in Metabolism Regulation. Martina Chiurazzi, et al. Int J Mol Sci. 2020 May;21(10):3450. PMC7279384, F2
Pathway figure: Mitochondrial Dynamics and Microglia as New Targets in Metabolism Regulation
